# Zellweger Syndrome (SMP0000316, PW000195)

Organism: Homo sapiens
Category: Metabolite Pathway / Disease

## Summary
Zellweger syndrome, also known as cerebrohepatorenal syndrome, is an autosomal recessive peroxisome biogenesis disorder that is part of the family of Zellweger spectrum disorders. It is caused by a defect in one of 12 or more of the PEX genes (PEX1, 2, 3, 5, 6, 10, 12, 13, 14, 16, 19 and 26) that produce proteins called peroxins. Peroxins are used in the formation of peroxisomes, and can be involved in recognition of proteins targeted for the peroxisome, as well as their transport into the peroxisome. Peroxisomes typically break down both very long chain and branched fatty acids, but if they aren't present, these fatty acids build up in the blood and body, harming organs such as the brain and liver. Additionally, due to the fact that some processes, such as plasmalogen biosynthesis, occur in or using peroxisomes, and can lead to deficiencies in plasmalogens. These are important in brain and lung function, leading to other symptoms. Zellweger syndrome is characterized by an increase in levels of very long chain fatty acids in the blood plasma, as well as more visible physical symptoms, such as an abnormally large or small head at birth, characteristic facial features and poor muscle tone, which can lead to an inability of infants to feed. Other symptoms include an enlarged liver, skeletal abnormalities and low CNS function. Infants very rarely live longer than one year, and the only treatment is for symptoms the patient is experiencing, not for the syndrome itself.

## Proteins
Peroxisomal acyl-coenzyme A oxidase 2 (ACOX2, Q99424); 25-hydroxycholesterol 7-alpha-hydroxylase (CYP7B1, O75881); 3-oxo-5-beta-steroid 4-dehydrogenase (AKR1D1, P51857); Bile acid-CoA:amino acid N-acyltransferase (BAAT, Q14032); Aldo-keto reductase family 1 member C4 (AKR1C4, P17516); Lysosomal acid lipase/cholesteryl ester hydrolase (LIPA, P38571); Cholesterol 7-alpha-monooxygenase (CYP7A1, P22680); Non-specific lipid-transfer protein (SCP2, P22307); Peroxisomal multifunctional enzyme type 2 (HSD17B4, P51659); 3 beta-hydroxysteroid dehydrogenase type 7 (HSD3B7, Q9H2F3); Cholesterol 24-hydroxylase (CYP46A1, Q9Y6A2); Sterol 26-hydroxylase, mitochondrial (CYP27A1, Q02318); Bile acyl-CoA synthetase (SLC27A5, Q9Y2P5); Cholesterol 25-hydroxylase (CH25H, O95992); 24-hydroxycholesterol 7-alpha-hydroxylase (CYP39A1, Q9NYL5); 7-alpha-hydroxycholest-4-en-3-one 12-alpha-hydroxylase (CYP8B1, Q9UNU6); Alpha-methylacyl-CoA racemase (AMACR, Q9UHK6)

## Metabolites
(24R)-Cholest-5-ene-3-β,7-α,24-triol; 24-Hydroxycholesterol; 25-Hydroxycholesterol; 27-Deoxy-5b-cyprinol; 27-Hydroxycholesterol; 3 α,7 α,24-Trihydroxy-5β-cholestanoyl-CoA; 3 α,7 α,26-Trihydroxy-5β-cholestane; 3 β-Hydroxy-5-cholestenoate; 3'-AMP; 3a,7a,12a,24-Tetrahydroxy-5b-cholestanoyl-CoA; 3a,7a,12a-Trihydroxy-5b-24-oxocholestanoyl-CoA; 3a,7a,12a-Trihydroxy-5b-cholest-24-enoyl-CoA; 3a,7a,12a-Trihydroxy-5b-cholestan-26-al; 3a,7a-Dihydroxy-5b-cholest-24-enoyl-CoA; 3a,7a-Dihydroxy-5b-cholestan-26-al; 3a,7a-Dihydroxy-5b-cholestane; 3a,7a-Dihydroxy-5b-cholestanoyl-CoA; 3α,7α,12α-Trihydroxy-5β-cholestanoic acid; 3α,7α-Dihydroxycoprostanic acid; 3β,7α-Dihydroxy-5-cholestenoate; 5-b-Cholestane-3a ,7a ,12a-triol; 5b-Cyprinol sulfate; 7 α,26-Dihydroxy-4-cholesten-3-one; 7-a,25-Dihydroxycholesterol; 7-a,27-Dihydroxycholesterol; 7a,12a-Dihydroxy-5b-cholestan-3-one; 7a,12a-Dihydroxy-cholestene-3-one; 7a-Hydroxy-5b-cholestan-3-one; 7a-Hydroxy-cholestene-3-one; 7a-Hydroxycholesterol; 7α-Hydroxy-3-oxo-4-cholestenoate; A; AH2; Acceptor; Adenosine diphosphate; Adenosine triphosphate; CE(22:2(13Z,16Z)); Chenodeoxycholic acid; Chenodeoxycholic acid glycine conjugate; Chenodeoxycholoyl-CoA; Cholesterol; Cholic acid; Choloyl-CoA; Coenzyme A; Deoxycholic acid; Deoxycholic acid glycine conjugate; Glycine; Glycocholic acid; Lithocholic acid; Lithocholic acid glycine conjugate; Lithocholyltaurine; NAD; NADH; NADP; NADPH; Oxygen; Palmitic acid; Propionyl-CoA; Pyrophosphate; Reduced acceptor; Taurine; Taurochenodesoxycholic acid; Taurocholic acid; Taurodeoxycholic acid; Water

## Steps
1. Transport: CE(22:2(13Z,16Z)) [Extracellular Space] => CE(22:2(13Z,16Z))
2. Water + CE(22:2(13Z,16Z)) => Palmitic acid + Cholesterol; enzyme: Lysosomal acid lipase/cholesteryl ester hydrolase (LIPA); EC 3.1.1.13
3. Transport: Cholesterol [Extracellular Space] => Cholesterol
4. Oxygen + Cholesterol + NADPH => Water + NADP + 7a-Hydroxycholesterol; enzyme: Cholesterol 7-alpha-monooxygenase (CYP7A1); EC 1.14.13.17
5. 7a-Hydroxycholesterol + NAD => NADH + 7a-Hydroxy-cholestene-3-one; enzyme: 3 beta-hydroxysteroid dehydrogenase type 7 (HSD3B7)
6. Oxygen + NADPH + 7a-Hydroxy-cholestene-3-one => Water + 7a,12a-Dihydroxy-cholestene-3-one + NADP; enzyme: 7-alpha-hydroxycholest-4-en-3-one 12-alpha-hydroxylase (CYP8B1); EC 1.14.13.95
7. 7a,12a-Dihydroxy-cholestene-3-one + NADPH => NADP + 7a,12a-Dihydroxy-5b-cholestan-3-one; enzyme: 3-oxo-5-beta-steroid 4-dehydrogenase (AKR1D1); EC 1.3.1.3
8. NADP + 7a,12a-Dihydroxy-5b-cholestan-3-one => NADPH + 5-b-Cholestane-3a ,7a ,12a-triol; enzyme: Aldo-keto reductase family 1 member C4 (AKR1C4)
9. 3 Oxygen + 3 NADPH + 5-b-Cholestane-3a ,7a ,12a-triol => 4 Water + 3 NADP + 27-Deoxy-5b-cyprinol; enzyme: Sterol 26-hydroxylase, mitochondrial (CYP27A1); EC 1.14.13.15
10. 3 Oxygen + 3 NADPH + 27-Deoxy-5b-cyprinol => 4 Water + 3 NADP + 3a,7a,12a-Trihydroxy-5b-cholestan-26-al; enzyme: Sterol 26-hydroxylase, mitochondrial (CYP27A1); EC 1.14.13.15
11. 3a,7a,12a-Trihydroxy-5b-cholestan-26-al => 3α,7α,12α-Trihydroxy-5β-cholestanoic acid; enzyme: Sterol 26-hydroxylase, mitochondrial (CYP27A1); EC 1.14.13.15
12. Coenzyme A + 3α,7α,12α-Trihydroxy-5β-cholestanoic acid + Adenosine triphosphate => Adenosine diphosphate + 3a,7a,12a-Trihydroxy-5b-24-oxocholestanoyl-CoA + Pyrophosphate; enzyme: Bile acyl-CoA synthetase (SLC27A5); EC 6.2.1.7
13. 3a,7a,12a-Trihydroxy-5b-24-oxocholestanoyl-CoA => 3a,7a,12a-Trihydroxy-5b-24-oxocholestanoyl-CoA (the change is not specified); enzyme: Alpha-methylacyl-CoA racemase (AMACR); EC 5.1.99.4; in Peroxisome
14. 3a,7a,12a-Trihydroxy-5b-24-oxocholestanoyl-CoA + Acceptor + Water => Reduced acceptor + 3a,7a,12a-Trihydroxy-5b-cholest-24-enoyl-CoA; enzyme: Peroxisomal acyl-coenzyme A oxidase 2 (ACOX2); EC 1.17.99.3; in Peroxisome
15. Water + 3a,7a,12a-Trihydroxy-5b-cholest-24-enoyl-CoA => 3a,7a,12a,24-Tetrahydroxy-5b-cholestanoyl-CoA; enzyme: Peroxisomal multifunctional enzyme type 2 (HSD17B4); in Peroxisome
16. NAD + 3a,7a,12a,24-Tetrahydroxy-5b-cholestanoyl-CoA => 3a,7a,12a-Trihydroxy-5b-24-oxocholestanoyl-CoA + NADH; enzyme: Peroxisomal multifunctional enzyme type 2 (HSD17B4); in Peroxisome
17. 3a,7a,12a-Trihydroxy-5b-24-oxocholestanoyl-CoA + Coenzyme A => Propionyl-CoA + Choloyl-CoA; enzyme: Non-specific lipid-transfer protein (SCP2); EC 2.3.1.176; in Peroxisome
18. Choloyl-CoA + Glycine => Coenzyme A + Glycocholic acid; enzyme: Bile acid-CoA:amino acid N-acyltransferase (BAAT)
19. Taurine + Choloyl-CoA => Taurocholic acid + Coenzyme A; enzyme: Bile acid-CoA:amino acid N-acyltransferase (BAAT); in Cytoplasm
20. 27-Deoxy-5b-cyprinol => 5b-Cyprinol sulfate
21. 3 Oxygen + Cholesterol + 3 NADPH => 4 Water + 3 NADP + 27-Hydroxycholesterol; enzyme: 25-hydroxycholesterol 7-alpha-hydroxylase (CYP7B1); EC 1.14.13.100
22. Oxygen + NADPH + 27-Hydroxycholesterol => Water + NADP + 7-a,27-Dihydroxycholesterol; enzyme: 25-hydroxycholesterol 7-alpha-hydroxylase (CYP7B1); EC 1.14.13.100
23. 7-a,27-Dihydroxycholesterol + NADP => 7 α,26-Dihydroxy-4-cholesten-3-one + NADPH; enzyme: 3 beta-hydroxysteroid dehydrogenase type 7 (HSD3B7); in Endoplasmic Reticulum
24. Oxygen + NADPH + 27-Hydroxycholesterol => Water + NADP + 7-a,27-Dihydroxycholesterol; enzyme: Cholesterol 7-alpha-monooxygenase (CYP7A1); EC 1.14.13.17
25. 3 Oxygen + 3 NADPH + 27-Hydroxycholesterol => 4 Water + 3 NADP + 3 β-Hydroxy-5-cholestenoate; enzyme: Sterol 26-hydroxylase, mitochondrial (CYP27A1); EC 1.14.13.15
26. Oxygen + 3 β-Hydroxy-5-cholestenoate + NADPH => Water + 3β,7α-Dihydroxy-5-cholestenoate + NADP; enzyme: 25-hydroxycholesterol 7-alpha-hydroxylase (CYP7B1); EC 1.14.13.100
27. 3β,7α-Dihydroxy-5-cholestenoate + NAD => NADH + 7α-Hydroxy-3-oxo-4-cholestenoate; enzyme: 3 beta-hydroxysteroid dehydrogenase type 7 (HSD3B7)
28. Oxygen + Cholesterol + AH2 => Water + 25-Hydroxycholesterol + A; enzyme: Cholesterol 25-hydroxylase (CH25H); EC 1.14.99.38; in Endoplasmic Reticulum
29. Oxygen + NADPH + 25-Hydroxycholesterol => Water + NADP + 7-a,25-Dihydroxycholesterol; enzyme: 25-hydroxycholesterol 7-alpha-hydroxylase (CYP7B1); EC 1.14.13.100
30. Oxygen + Cholesterol + NADPH => Water + 24-Hydroxycholesterol + NADP; enzyme: Cholesterol 24-hydroxylase (CYP46A1); EC 1.14.13.98
31. 24-Hydroxycholesterol + Oxygen + NADPH => Water + NADP + (24R)-Cholest-5-ene-3-β,7-α,24-triol; enzyme: 24-hydroxycholesterol 7-alpha-hydroxylase (CYP39A1); EC 1.14.13.99
32. 7a-Hydroxy-5b-cholestan-3-one + NAD => 3a,7a-Dihydroxy-5b-cholestane + NADP; enzyme: Aldo-keto reductase family 1 member C4 (AKR1C4); in Cytosol
33. 3 Oxygen + 3 NADPH + 3a,7a-Dihydroxy-5b-cholestane => 3 Water + 3 NADP + 3 α,7 α,26-Trihydroxy-5β-cholestane; enzyme: Sterol 26-hydroxylase, mitochondrial (CYP27A1); EC 1.14.13.15
34. 3 α,7 α,26-Trihydroxy-5β-cholestane => 3a,7a-Dihydroxy-5b-cholestan-26-al; enzyme: Sterol 26-hydroxylase, mitochondrial (CYP27A1); EC 1.14.13.15
35. 3a,7a-Dihydroxy-5b-cholestan-26-al => 3α,7α-Dihydroxycoprostanic acid; enzyme: Sterol 26-hydroxylase, mitochondrial (CYP27A1); EC 1.14.13.15
36. Coenzyme A + 3α,7α-Dihydroxycoprostanic acid + Adenosine triphosphate => 3'-AMP + 3a,7a-Dihydroxy-5b-cholestanoyl-CoA + Pyrophosphate; enzyme: Bile acyl-CoA synthetase (SLC27A5); EC 6.2.1.7
37. 3a,7a-Dihydroxy-5b-cholestanoyl-CoA => 3a,7a-Dihydroxy-5b-cholestanoyl-CoA (the change is not specified); enzyme: Alpha-methylacyl-CoA racemase (AMACR); EC 5.1.99.4; in Peroxisome
38. 3a,7a-Dihydroxy-5b-cholestanoyl-CoA + Water => 3a,7a-Dihydroxy-5b-cholest-24-enoyl-CoA; enzyme: Peroxisomal acyl-coenzyme A oxidase 2 (ACOX2); EC 1.17.99.3; in Peroxisome
39. Water + 3a,7a-Dihydroxy-5b-cholest-24-enoyl-CoA => 3 α,7 α,24-Trihydroxy-5β-cholestanoyl-CoA; enzyme: Peroxisomal multifunctional enzyme type 2 (HSD17B4); in Peroxisome
40. 3 α,7 α,24-Trihydroxy-5β-cholestanoyl-CoA => Chenodeoxycholoyl-CoA + Water; enzyme: Peroxisomal multifunctional enzyme type 2 (HSD17B4); in Peroxisome
41. Taurine + Chenodeoxycholoyl-CoA => Taurochenodesoxycholic acid; enzyme: Bile acid-CoA:amino acid N-acyltransferase (BAAT)
42. Glycine + Chenodeoxycholoyl-CoA => Chenodeoxycholic acid glycine conjugate + Glycocholic acid; enzyme: Bile acid-CoA:amino acid N-acyltransferase (BAAT)
43. Chenodeoxycholoyl-CoA + Coenzyme A => Chenodeoxycholoyl-CoA + Propionyl-CoA; enzyme: Non-specific lipid-transfer protein (SCP2); EC 2.3.1.176; in Peroxisome
44. 3'-AMP + Choloyl-CoA + Pyrophosphate => Coenzyme A + Cholic acid + Adenosine triphosphate; enzyme: Bile acyl-CoA synthetase (SLC27A5); EC 6.2.1.7
45. Cholic acid + Chenodeoxycholoyl-CoA + Adenosine triphosphate => 3'-AMP + Chenodeoxycholic acid + Pyrophosphate; enzyme: Bile acyl-CoA synthetase (SLC27A5); EC 6.2.1.7
46. 7a-Hydroxy-5b-cholestan-3-one + NADP => NADPH + 7a-Hydroxy-cholestene-3-one; enzyme: 3-oxo-5-beta-steroid 4-dehydrogenase (AKR1D1); EC 1.3.1.3

## Linked pathways
Intestinal Microflora via Lithocholic acid glycine conjugate, Taurochenodesoxycholic acid, Lithocholyltaurine, Chenodeoxycholic acid glycine conjugate, Chenodeoxycholic acid, Lithocholic acid; Intestinal Microflora via Cholic acid, Glycocholic acid, Deoxycholic acid glycine conjugate, Taurocholic acid, Taurodeoxycholic acid, Deoxycholic acid; Steroid Biosynthesis (SMP0000023) via Cholesterol

## References
PMID 1946426, PMID 4076250, PMID 2454948, PMID 18285423, PMID 10958759, PMID 3119940, PMID 23897684, PMID 10842086, PMID 16141072